MNXR151088: Beta-1,3-galactosyltransferase 3

Reaction: UDP-N-acetyl-alpha-D-galactosamine (MNXM1100890) + Trihexosyl ceramide (MNXM729467) = UDP (MNXM1102128) + Globoside (MNXM736488)
Not balanced or not checked.
Compounds:
- UDP-N-acetyl-alpha-D-galactosamine (MNXM1100890; chebi:67138), C17H25N3O17P2, charge -2, SMILES CC(=O)N[C@H]1[C@@H](OP(=O)([O-])OP(=O)([O-])OC[C@H]2O[C@@H](N3C=CC(=O)NC3=O)[C@H](O)[C@@H]2O)O[C@H](CO)[C@H](O)[C@@H]1O
- Trihexosyl ceramide (MNXM729467; biggM:thcrm_cho)
- UDP (MNXM1102128; chebi:58223), C9H11N2O12P2, charge -3, SMILES O=C1C=CN([C@@H]2O[C@H](COP(=O)([O-])OP(=O)([O-])[O-])[C@@H](O)[C@H]2O)C(=O)N1
- Globoside (MNXM736488; biggM:gbside_cho)
EC numbers: 2.4.1.79 (globotriaosylceramide 3-beta-N-acetylgalactosaminyltransferase)

The same reaction in each source database:
- BiGG B3GALT3g_cho (Beta-1,3-galactosyltransferase 3): H+ + UDP C9H11N2O12P2 + Globoside = UDP-N-acetyl-D-galactosamine + Trihexosyl ceramide
